Pathway figure: Riboflavin biosynthetic pathway in bacteria
Paper: Riboflavin Production in Lactococcus lactis: Potential for In Situ Production of Vitamin-Enriched Foods. Catherine Burgess, et al. Appl Environ Microbiol. 2004 Oct;70(10):5769-5777. PMC522069, F1

Caption: Riboflavin biosynthetic pathway in bacteria. The enzymes encoded by L. lactis responsible for each step are indicated. RibG, riboflavin-specific deaminase/reductase; RibB, riboflavin synthase (alpha subunit); RibA, GTP cyclohydrolase II/3,4-dihydroxy-2-butanone-4-phosphate synthase; RibH, lumazine synthase (beta subunit).
